MNXR132001: reaction in the MetaNetX namespace

Reaction: Apaf-1 (MNXM162929) + Caspase-9 (MNXM162940) = Apaf-1-Caspase-9 complex (MNXM162931)
Not balanced or not checked.
Compounds:
- Apaf-1 (MNXM162929; sabiorkM:28788)
- Caspase-9 (MNXM162940; sabiorkM:28787)
- Apaf-1-Caspase-9 complex (MNXM162931; sabiorkM:28786)

The same reaction in each source database:
- SABIO-RK 13386: Caspase-9 + Apaf-1 = Apaf-1-Caspase-9 complex
